A drug

[Properties]
- Formula: C39H58N2O5
- Exact mass: 634.4346
- Mol weight: 634.89

[Efficacy]
- Antihyperlipidemic, Cholesterol acyltransferase (ACAT) inhibitor

[Targets]
- SOAT

[Pathways of the targets]
- Steroid biosynthesis (hsa00100)
- Cholesterol metabolism (hsa04979)

This drug is Eldacimibe (USAN/INN).
KEGG drug D03734

[Classification]
- Target-based classification of drugs > Enzymes > Transferases (EC2) > Acyltransferases > SOAT

[Cross-references]
- CAS: 141993-70-6
- PubChem: 17397823
- LigandBox: D03734
- NIKKAJI: J2.423.532G
